mineral acids, trace elements, water, drug combination
Homo sapiens, Comparative Toxicogenomics Database, MeSH C099452

Mineral acids, trace elements, water, drug combination results in increased expression of protein:
- NR3C1 (PMID 8548200)

Interactions in context:
- mineral acids, trace elements, water, drug combination promotes the reaction [IL1A protein results in increased expression of and results in increased secretion of IL6 protein] (PMID 8727677)
- mineral acids, trace elements, water, drug combination inhibits the reaction [Dexamethasone inhibits the reaction [Lipopolysaccharides results in increased expression of and results in increased secretion of IL6 protein]] (PMID 8727677)
- mineral acids, trace elements, water, drug combination promotes the reaction [IL6 protein results in increased expression of NR3C1 protein] (PMID 8548200)
- mineral acids, trace elements, water, drug combination promotes the reaction [Lipopolysaccharides results in increased expression of and results in increased secretion of IL6 protein] (PMID 8727677)
- mineral acids, trace elements, water, drug combination results in increased expression of and results in increased secretion of IL6 protein (PMID 8727677)
- Zinc affects the reaction [mineral acids, trace elements, water, drug combination results in increased expression of NR3C1 protein] (PMID 8548200)

Effects on cell and tissue processes:
- mineral acids, trace elements, water, drug combination affects regulation of interleukin-6 production, in Monocytes, Cell Line (PMID 8727677)
- mineral acids, trace elements, water, drug combination results in increased response to xenobiotic stimulus, in Immune System (PMID 9471385)
